Compound: 4-O-(2-N-Acetyl-alpha-D-glucosaminyl-D-ribitylphospho)n-di[(2R)-1-glycerophospho]-N-acetyl-beta-D-mannosaminyl-(1->4)-N-acetyl-alpha-D-glucosaminyl-diphospho-ditrans,octacis-undecaprenol
KEGG compound C21870

Reactions
n UDP-N-acetyl-alpha-D-glucosamine + 4-O-(D-Ribitylphospho)n-di[(2R)-1-glycerophospho]-N-acetyl-beta-D-mannosaminyl-(1->4)-N-acetyl-alpha-D-glucosaminyl-diphospho-ditrans,octacis-undecaprenol <=> n UDP + 4-O-(2-N-Acetyl-alpha-D-glucosaminyl-D-ribitylphospho)n-di[(2R)-1-glycerophospho]-N-acetyl-beta-D-mannosaminyl-(1->4)-N-acetyl-alpha-D-glucosaminyl-diphospho-ditrans,octacis-undecaprenol (R12037, EC 2.4.1.70)
